Organism: Homo sapiens
Source: PhosphoSitePlus regulatory sites

Modified sites with a known effect (1):
- S564 phosphorylation: EEDGGTVsQEEEDRK | function: molecular association, regulation | protein binding: SEC62 (induced); TRAP (induced); MRPL12 (induced); SEC61A1 (induced); SEC61B (induced) | PMID 22314232

Protein: CANX (calnexin)
Protein type: Calcium-binding; Endoplasmic reticulum; Membrane protein, integral; Motility/polarity/chemotaxis
UniProt: P27824
